NKX2-1: innate immunity interactions
Curated in InnateDB. Organism: Homo sapiens.

- NKX2-1 interacts with SCGB3A2 (physical association; SCGB3A2 dna). electrophoretic mobility supershift assay, epithelial cell, lung adenocarcinoma cell line, PMID 15485815; chromatin immunoprecipitation assay, epithelial cell, lung adenocarcinoma cell line, PMID 15485815
- NKX2-1 interacts with Scgb3a2 (physical association; Scgb3a2 dna). unspecified method, PMID 11682631; electrophoretic mobility supershift assay, epithelial cell, lung adenocarcinoma cell line, PMID 11682631